# UGT1A1 inhibitor
KEGG drug group DG02887

Class:
  Metabolizing enzyme inhibitor

Members:
  Atazanavir
  D07471  Atazanavir (INN)
  D01276  Atazanavir sulfate (JAN/USAN)  <US>
  Daclatasvir
  D10065  Daclatasvir (USAN)
  D10105  Daclatasvir dihydrochloride (USAN); Daclatasvir hydrochloride (JAN)
  D10582  Dasabuvir, ombitasvir, paritaprevir and ritonavir
  D10753  Atazanavir and cobicistat  <US>
